Reaction: a G protein-coupled receptor (MNXM17964) + ATP (MNXM3) = ADP (MNXM40333)
Not balanced or not checked.
Compounds:
- a G protein-coupled receptor (MNXM17964; metacycM:G-protein-coupled-receptors)
- ATP (MNXM3; chebi:30616), C10H12N5O13P3, charge -4, SMILES NC1=NC=NC2=C1N=CN2[C@@H]1O[C@H](COP(=O)([O-])OP(=O)([O-])OP(=O)([O-])[O-])[C@@H](O)[C@H]1O
- ADP (MNXM40333; chebi:456216), C10H12N5O10P2, charge -3, SMILES NC1=NC=NC2=C1N=CN2[C@@H]1O[C@H](COP(=O)([O-])OP(=O)([O-])[O-])[C@@H](O)[C@H]1O

The same reaction in each source database:
- ModelSEED: ATP + G-protein-coupled-receptors = ADP

Names: [G-protein-coupled receptor] kinase
EC numbers: 2.7.11.16 ([G-protein-coupled receptor] kinase)
Source identifiers: ModelSEED rxn41638
MetaNetX MNXR184163
